EC 1.13.11.16, 3-carboxyethylcatechol 2,3-dioxygenase (SABIO-RK enzyme)
Other names: 3-(2,3-dihydroxyphenyl)propanoate:oxygen 1,2-oxidoreductase (decyclizing); 2,3-dihydroxy-beta-phenylpropionic dioxygenase; 2,3-dihydroxy-beta-phenylpropionate oxygenase; 3-(2,3-dihydroxyphenyl)propanoate:oxygen 1,2-oxidoreductase
Class: Oxidoreductases > Acting on single donors with incorporation of molecular oxygen > With incorporation of two atoms of oxygen

Reactions measured:
- O2 + 3-(2,3-Dihydroxyphenyl)propanoate <-> 2-Hydroxy-6-oxonona-2,4-diene-1,9-dioate
- O2 + trans-2,3-Dihydroxycinnamate <-> 2-Hydroxy-6-ketononatrienedioate
- O2 + 3-Ethylcatechol <-> H+ + 2-Hydroxy-6-oxo-octa-2,4-dienoate
- O2 + 3-Propylcatechol <-> 2-Hydroxy-6-oxo-nona-2,4-dienoate
- O2 + 3-Phenethylcatechol <-> 2-Hydroxy-6-oxo-8-phenylocta-2,4-dienoate
- O2 + 2,3-Dihydroxyphenoxyacetic acid <-> 2-Hydroxyhexa-2,4-dienoic acid-6-carboxymethylester
- O2 + Methyl-2,3-dihydroxyphenylpropionate <-> 2-Hydroxy-6-oxonona-2,4-dienoic acid-9-methylester
- O2 + 2,3-Dihydroxytoluene <-> 2-Hydroxy-6-keto-2,4-heptadienoate